MNXR149874: alcohol:NADP+ oxidoreductase

Reaction: an aldehyde + NADPH = NADP(+) + Alcohol
Not balanced or not checked.
Compounds:
- an aldehyde (MNXM277; chebi:17478), CHO*, charge 0, SMILES [*]C=O
- NADPH (MNXM738702; chebi:57783), C21H26N7O17P3, charge -4, SMILES NC(=O)C1=CN([C@@H]2O[C@H](COP(=O)([O-])OP(=O)([O-])OC[C@H]3O[C@@H](N4C=NC5=C4N=CN=C5N)[C@H](OP(=O)([O-])[O-])[C@@H]3O)[C@@H](O)[C@H]2O)C=CC1
- NADP(+) (MNXM5; chebi:58349), C21H25N7O17P3, charge -3, SMILES NC(=O)C1=CC=C[N+]([C@@H]2O[C@H](COP(=O)([O-])OP(=O)([O-])OC[C@H]3O[C@@H](N4C=NC5=C4N=CN=C5N)[C@H](OP(=O)([O-])[O-])[C@@H]3O)[C@@H](O)[C@H]2O)=C1
- Alcohol (MNXM730847; seedM:cpd00057), HO*, charge 0, SMILES [*]O[H]
EC numbers: 1.1.1.2 (alcohol dehydrogenase (NADP(+))); 1.1.1.71 (alcohol dehydrogenase [NAD(P)(+)])

The same reaction in each source database:
- ModelSEED rxn07238 (alcohol:NADP+ oxidoreductase; R07328): NADP + Alcohol = NADPH + H+ + RCHO
